Pathway: heme O biosynthesis
Organism: Staphylococcus aureus (strain MW2)

Class: Porphyrin-containing compound metabolism

Sub-pathway: heme O from protoheme
Step 1 of 1: Protoheme IX farnesyltransferase, gene ctaB (MW0999), UniProt Q8NX68, EC 2.5.1.141
  heme b + (2E,6E)-farnesyl diphosphate + H2O = Fe(II)-heme o + diphosphate [RHEA:28070]
  Location: Cell membrane; Multi-pass membrane protein
  Function: Converts heme B (protoheme IX) to heme O by substitution of the vinyl group on carbon 2 of heme B porphyrin ring with a hydroxyethyl farnesyl side group.
  Evidence for the pathway: by sequence model
